Ascochitine biosynthetic gene cluster from Ascochyta  viciae-villosae ONG-16-641 (aka. AV22) (MIBiG BGC0003150)

Organism: Ascochyta  viciae-villosae ONG-16-641 (aka. AV22) (NCBI taxon 487627)
Biosynthetic class: PKS, Type I
Locus: PP738965.1, positions 16200-48492. Evidence linking the locus to the compound: Knock-out studies [doi:10.1128/msphere.00622-19]
Annotation: completeness unknown, quality high, entry pending.

Compounds
Ascochitine: also called ascochytine; C15H16O5, 276.0998 Da; class Polycyclic polyketide; SMILES CC[C@H](C)C1=C(C)C2=CC(O)=C(C(=O)O)C(=O)C2=CO1; structure evidence: NMR [doi:10.1038/srep20192, doi:10.1128/msphere.00622-19]; database ids npatlas:NPA016741

The BGC was characterized in Ascochyta fabae (AF1 strain, by knocking the nrPKS out). However, the genomic locus containing this BGC is fragmented in A. fabae. Thus, I used the genome of A. viciae-villosae which contains the homologous, syntenic BGC and produces ascochitine as well. Additional note: there is a genome available for A. fabae 247/15 -another known producer- but genome is unannotated (individual gene entries are provided in publication, though)

Genes, in cluster order
AV22_024720 (XAJ09648.1; 494 aa, - strand): NAD(P)+-dependent aldehyde dehydrogenase. predicted role: biosynthetic, additional; domains Aldedh
AV22_024710 (XAJ09647.1; 186 aa, + strand): cupin domain-containing protein
AV22_024700 (XAJ09646.1; 331 aa, - strand): non-heme Fe(II)-dependent oxygenase. predicted role: biosynthetic, additional; domains 2OG-FeII_Oxy
AV22_024690 (XAJ09645.1; 270 aa, + strand): serine hydrolase
AV22_024680 (XAJ09644.1; 2645 aa, + strand): non-reducing polyketide synthase. predicted role: biosynthetic; domain order PKS_KS(Iterative-KS) - PKS_AT - PP-binding - cMT - TD
AV22_024670 (XAJ09643.1; 517 aa, - strand): transporter. predicted role: transport
AV22_024660 (XAJ09642.1; 1865 aa, - strand): highly-reducing polyketide synthase. predicted role: biosynthetic, additional; domain order PKS_KS(Iterative-KS) - PKS_DH - PKS_ER - PKS_KR - PKS_PP
AV22_024650 (XAJ09641.1; 379 aa, + strand): SAT domain-containing protein. domain order SAT
AV22_024640 (XAJ09640.1; 621 aa, - strand): NAD(P)+-dependent oxidoreductase
AV22_024630 (XAJ09639.1; 128 aa, + strand): glyoxylase-like domain-containing protein
AV22_024620 (XAJ09638.1; 481 aa, - strand): transcription factor

References: doi:10.1128/msphere.00622-19, doi:10.1038/srep20192